Blood Glucose
Clarias gariepinus, Comparative Toxicogenomics Database, MeSH D001786

Effects on cell and tissue processes:
- [[beta-Glucans co-treated with Chlorpyrifos] results in decreased glucose homeostasis] which results in increased abundance of Blood Glucose, in Serum (PMID 32500495)
- Biological Products inhibits the reaction [[Chlorpyrifos results in decreased glucose homeostasis] which results in increased abundance of Blood Glucose], in Serum (PMID 32500495)
- [Chlorpyrifos results in decreased glucose homeostasis] which results in increased abundance of Blood Glucose, in Serum (PMID 32500495)
- [nonylphenol results in decreased glucose homeostasis] which results in increased abundance of Blood Glucose, in Serum (PMID 21404308)
- [octylphenol results in decreased glucose homeostasis] which results in increased abundance of Blood Glucose, in Serum (PMID 21404308)
